acetyl methyl tetramethyl tetralin
Danio rerio, Comparative Toxicogenomics Database, MeSH C033116

Acetyl methyl tetramethyl tetralin affects the activity of protein:
- slco1d1 (PMID 25088042)

Interactions in context:
- acetyl methyl tetramethyl tetralin binds to and affects the activity of AR protein (PMID 33049310)
- acetyl methyl tetramethyl tetralin binds to and results in decreased activity of ESR1 protein (PMID 33049310)
- acetyl methyl tetramethyl tetralin binds to and results in increased activity of ESR2B protein (PMID 33049310)
- acetyl methyl tetramethyl tetralin binds to and results in decreased activity of ESRRGA protein (PMID 14998010)
- acetyl methyl tetramethyl tetralin binds to and results in decreased activity of PPARG protein (PMID 33049310)
- acetyl methyl tetramethyl tetralin binds to and results in increased activity of THRAA protein (PMID 33049310)
- acetyl methyl tetramethyl tetralin binds to and results in decreased activity of THRB protein (PMID 33049310)
